MNXR152595: 2-acyl-glycerophospho-ethanolamine acyltransferase (n-C18:0)

Reaction: diphosphate (MNXM11) + AMP (MNXM728294) + 1,2-distearoylphosphatidylethanolamine (MNXM733922) = octadecanoate (MNXM236) + 2-octadecanoyl-sn-glycero-3-phosphoethanolamine zwitterion (MNXM34811) + ATP (MNXM3)
Mass and charge balanced.
EC numbers: 2.3.1.40 (acyl-[acyl-carrier-protein]--phospholipid O-acyltransferase)

The same reaction in each source database:
- BiGG 2AGPEAT180 (2-acyl-glycerophospho-ethanolamine acyltransferase (n-C18:0)): AMP C10H12N5O7P + Phosphatidylethanolamine (dioctadecanoyl, n-C18:0) + Diphosphate = 2-Acyl-sn-glycero-3-phosphoethanolamine (n-C18:0) + ATP C10H12N5O13P3 + Octadecanoate (n-C18:0)
